MNXR191336: 4-(gamma-L-glutamylamino)butanoyl-[BtrI acyl-carrier protein] monooxygenase

Reaction: FMNH2 + gamma-L-Glutamyl-4-aminobutyryl-[acp] + O2 = FMN + gamma-L-Glutamyl-4-amino-2-hydroxybutyryl-[acp] + H2O
Not balanced or not checked.
Compounds:
- FMNH2 (MNXM1107623; chebi:57618), C17H21N4O9P, charge -2, SMILES CC1=C(C)C=C2C(=C1)NC1=C(NC(=O)NC1=O)N2C[C@H](O)[C@H](O)[C@H](O)COP(=O)([O-])[O-]
- gamma-L-Glutamyl-4-aminobutyryl-[acp] (MNXM727090; chebi:81453), C9H15N2O4S*, charge 0, SMILES [*]SC(=O)CCCNC(=O)CC[C@H](N)C(=O)O
- O2 (MNXM735438; chebi:15379), O2, charge 0, SMILES O=O
- FMN (MNXM1364148; chebi:58210), C17H18N4O9P, charge -3, SMILES CC1=C(C)C=C2C(=C1)N=C1C(=O)[N-]C(=O)N=C1N2C[C@H](O)[C@H](O)[C@H](O)COP(=O)([O-])[O-]
- gamma-L-Glutamyl-4-amino-2-hydroxybutyryl-[acp] (MNXM727087; chebi:81454), C9H15N2O5S*, charge 0, SMILES [*]SC(=O)[C@@H](O)CCNC(=O)CC[C@H](N)C(=O)O
- H2O (WATER; mnx:WATER), H2O, charge 0, SMILES [H]O[H]
EC numbers: 1.14.14.13 (4-(gamma-L-glutamylamino)butanoyl-[BtrI acyl-carrier protein] monooxygenase)

The same reaction in each source database:
- MetaCyc RXN-13216: a 4-(gamma-L-glutamylamino)butanoyl-[BtrI L-glutamyl-carrier protein] + dioxygen + FMNH2 => a 4-(gamma-L-glutamylamino)-(S)-2-hydroxy-butanoyl-[BtrI L-glutamyl-carrier protein] + H2O + FMN + H+
